Caption: Schematic representation of the mevalonate pathway and the action of nitrogen-containing bisphosphonates. These compounds inhibit the enzyme farnesyl pyrophosphate synthase (FPPS), preventing the synthesis of farnesyl pyrophosphate (FPP) and geranylgeranyl pyrophosphate (GGPP) necessary for protein prenylation and subsequent ergosterol formation in eukaryotic cells.
Paper: Bisphosphonate-Based Molecules as Potential New Antiparasitic Drugs. Joice Castelo Branco Santos, et al. Molecules. 2020 Jun;25(11):2602. PMC7321420, F4
Pathway figure: Mevalonate pathway and the action of nitrogen-containing bisphosphonates
